A drug

Properties
Formula: C14H14O3
Exact mass: 230.0943
Mol weight: 230.26

Efficacy
Psychostimulant

The drug described above: Kawain
KEGG drug D08096
Also called: Kavaform (TN)

Comment
Same as: C09947

Cross-references
CAS: 500-64-1
PubChem: 96024786
LigandBox: D08096
NIKKAJI: J6.191C
